Possible Homo sapiens genes, matched automatically to the figure's text: HUWE1, TRIM50, USP30, TRIM62, USP9X, RNF31, USP14, SKP2, USP47, ZNF883, USP7, ZNF70, WWP2, TET2, OTUD6A, BRCC3, NLRP3, NEK7, TRIM31, TRIM65, TNFAIP3, TRIM24, INSIG1, STAMBP, SLC25A3, TRIM40, TIMP2, TRIM59, METTL3

Caption: Posttranslational modification of NLRP3 inflammasome components via ubiquitination and deubiquitination. Ubiquitination is a reversible PTM in which Ub is covalently attached to lysine (K) residues of target proteins, particularly involving K48-, K63-, and K27/K29-linked ubiquitination. Pellino-1 promotes NLRP3 inflammasome activation by attaching K63-linked ubiquitin chains to K55 of ASC, whereas USP50 counteracts this process by removing K63-linked chains from ASC, thereby inhibiting activation. HUWE1 and MARCH5 catalyze K27-linked polyubiquitination of NLRP3 at unknown sites within the PYD domain and at K324 and K430 in the NACHT domain, respectively. Ubc13 facilitates K63-linked polyubiquitination of NLRP3 at K565 and K687, while OTUD6A removes K48-linked ubiquitin chains from K430 and K689. Additionally, ABRO1 enhances NLRP3 inflammasome activation by competing with WWP2 for binding to BRCC3. TET2 deficiency promotes JNK1 activation and BRCC3-mediated deubiquitination, further contributing to NLRP3 activation. TRIM50 inhibits NLRP3 ubiquitination, thereby inducing inflammasome activation. Similarly, TRIM62 and RNF31 enhance the K63-linked ubiquitination of NLRP3, promoting its activation. HSPA8 facilitates the degradation of SKP2, which in turn decreases NLRP3 ubiquitination and leads to inflammasome activation. Conversely, STING negatively regulates NLRP3 activation by reducing both K48- and K63-linked ubiquitination of NLRP3. Several deubiquitinating enzymes (DUBs), including USP30, USP9X, USP14, UCHL5, USP47, USP7, and ZNF70, promote NLRP3 inflammasome activation by removing ubiquitin chains from NLRP3. Specifically, USP47 also enhances activation by suppressing miR-138-5p through a ZNF883-dependent mechanism. In contrast, TRIM31 mediates K48-linked polyubiquitination of NLRP3 at K496, targeting it for proteasomal degradation. YAP facilitates NLRP3 degradation via β-TRCP1-mediated K27-linked ubiquitination at K380. TRIM65 induces both K48- and K63-linked ubiquitination of NLRP3, disrupting the NEK7–NLRP3 interaction. TNFAIP3 promotes K48-linked ubiquitination of NEK7 at K189 and K293, leading to its proteasomal degradation, while METTL3 enhances the degradation of TNFAIP3 transcripts. Parkin and CHIP mediate K48-linked polyubiquitination of NLRP3, resulting in its proteasomal degradation in microglia and other contexts, respectively. Furthermore, TRIM24, TRIM40, and TRIM59 promote NLRP3 ubiquitination. The E3 ligase gp78/Insig-1 mediates K48-/K63-linked ubiquitination, thereby inhibiting NLRP3 oligomerization. STAMBP restrains inflammasome activity by removing K63-linked polyubiquitin chains from NLRP3. SLC25A3 promotes NLRP3 ubiquitination, disrupting the NLRP3–NEK7 interaction. Finally, TIMP2 enhances NLRP3 ubiquitination and facilitates its degradation via the autophagy-lysosome pathway. ABRO1 Abraxas brother protein 1, ASC apoptosis-associated speck-like protein containing a CARD, BRCC3 BRCA1/BRCA2-containing complex subunit 3, CARD caspase recruitment domain, β-TrCP1 β-transducin repeat-containing E3 ubiquitin protein ligase 1, Drp1 dynamin-related protein 1, DUB, deubiquitinating enzyme; HSPA8 heat shock protein (HSP) family A member 8, HUWE1 HECT, UBA, and WWE domain-containing E3 ubiquitin protein ligase 1, Insig1 insulin induced gene 1, JNK1 c-Jun N-terminal kinase 1, LRR leucine-rich repeat, MARCH5 membrane-associated ring-CH-type finger 5, METTL3 methyltransferase-like 3, NACHT central NAIP, CIITA, HET-E, and TP1, NEK7 NIMA-related kinase 7,NLRP3 NOD-like receptor family, pyrin domain containing 3, OTUD6A OTU deubiquitinase 6A, PGAM5 phosphoglycerate mutase 5, PYD pyrin domain, RNF31 RING finger protein 31, SERTAD1 SERTA domain-containing 1, SKP2 S-phase kinase-associated protein 2, SLC25A3 solute carrier family 25 member 3, STAMBP STAM-binding protein, STING stimulator of interferon genes, TET2, Tet methylcytosine dioxygenase 2, TNFAIP3 tumor necrosis factor, alpha-induced protein 3 TRIM tripartite motif-containing, Ubc13 ubiquitin-conjugating enzyme E2 13, UCHL5 ubiquitin c-terminal hydrolase L5, USP ubiquitin-specific peptidase, WWP WW domain-containing E3, ZNF70 zinc finger protein 70
Paper: Updated insights into the molecular networks for NLRP3 inflammasome activation. Seungwha Paik, et al. Cell Mol Immunol. 2025 Apr 30;22(6). PMC12125403, F4
Pathway figure: Posttranslational modification of NLRP3 inflammasome components via ubiquitination and deubiquitination
